RHEA:78375: S-nitroso-CoA + NADPH + H(+) = sulfinamide-CoA + NADP(+)

Left side:
- S-nitroso-CoA [S-nitroso-coenzyme A(4−)]: CHEBI:145546; formula C21H31N8O17P3S, charge -4; SMILES CC(C)(COP(=O)([O-])OP(=O)([O-])OC[C@H]1O[C@@H](n2cnc3c(N)ncnc32)[C@H](O)[C@@H]1OP(=O)([O-])[O-])[C@@H](O)C(=O)NCCC(=O)NCCSN=O
- NADPH [NADPH(4−)]: CHEBI:57783; formula C21H26N7O17P3, charge -4; SMILES NC(=O)C1=CN([C@@H]2O[C@H](COP(=O)([O-])OP(=O)([O-])OC[C@H]3O[C@@H](n4cnc5c(N)ncnc54)[C@H](OP(=O)([O-])[O-])[C@@H]3O)[C@@H](O)[C@H]2O)C=CC1
- H(+) [hydron]: CHEBI:15378; formula H, charge 1; SMILES [H+]
Right side:
- sulfinamide-CoA [sulfinamide-coenzyme A(4−)]: CHEBI:145548; formula C21H33N8O17P3S, charge -4; SMILES CC(C)(COP(=O)([O-])OP(=O)([O-])OC[C@H]1O[C@@H](n2cnc3c(N)ncnc32)[C@H](O)[C@@H]1OP(=O)([O-])[O-])[C@@H](O)C(=O)NCCC(=O)NCCS(N)=O
- NADP(+) [NADP(3−)]: CHEBI:58349; formula C21H25N7O17P3, charge -3; SMILES NC(=O)c1ccc[n+]([C@@H]2O[C@H](COP(=O)([O-])OP(=O)([O-])OC[C@H]3O[C@@H](n4cnc5c(N)ncnc54)[C@H](OP(=O)([O-])[O-])[C@@H]3O)[C@@H](O)[C@H]2O)c1
Reaction SMILES (left to right): CC(C)(COP(=O)([O-])OP(=O)([O-])OC[C@H]1O[C@@H](N2C=NC3=C2N=CN=C3N)[C@H](O)[C@@H]1OP(=O)([O-])[O-])[C@@H](O)C(=O)NCCC(=O)NCCSN=O.NC(=O)C1=CN([C@@H]2O[C@H](COP(=O)([O-])OP(=O)([O-])OC[C@H]3O[C@@H](N4C=NC5=C4N=CN=C5N)[C@H](OP(=O)([O-])[O-])[C@@H]3O)[C@@H](O)[C@H]2O)C=CC1.[H+]>>CC(C)(COP(=O)([O-])OP(=O)([O-])OC[C@H]1O[C@@H](N2C=NC3=C2N=CN=C3N)[C@H](O)[C@@H]1OP(=O)([O-])[O-])[C@@H](O)C(=O)NCCC(=O)NCCS(N)=O.NC(=O)C1=CC=C[N+]([C@@H]2O[C@H](COP(=O)([O-])OP(=O)([O-])OC[C@H]3O[C@@H](N4C=NC5=C4N=CN=C5N)[C@H](OP(=O)([O-])[O-])[C@@H]3O)[C@@H](O)[C@H]2O)=C1
Status: approved, chemically balanced.

Enzymes curated in Swiss-Prot (13 proteins, 12 organisms):
- Bos taurus (Bovine): AKR1A1, Aldo-keto reductase family 1 member A1 (Q3ZCJ2; physiological direction left-to-right; experimental; PMID:25512491)
- Homo sapiens (Human): AKR1A1, Aldo-keto reductase family 1 member A1 (P14550; physiological direction left-to-right; experimental; PMID:30538128)
- Mus musculus (Mouse): Akr1a1, Aldo-keto reductase family 1 member A1 (Q9JII6; physiological direction left-to-right; experimental; PMID:25512491, PMID:30487609)
- Saccharomyces cerevisiae (strain ATCC 204508 / S288c) (Baker's yeast): ADH6, NADP-dependent alcohol dehydrogenase 6 (Q04894; physiological direction left-to-right; experimental; PMID:25512491)
- Cricetulus griseus (Chinese hamster) (Cricetulus barabensis griseus): AKR1A1, Aldo-keto reductase family 1 member A1 (O70473; physiological direction left-to-right; by similarity)
- Danio rerio (Zebrafish) (Brachydanio rerio): akr1a1b, Aldo-keto reductase family 1 member A1-B (Q568L5; physiological direction left-to-right; by similarity); akr1a1a, Aldo-keto reductase family 1 member A1-A (Q6AZW2; physiological direction left-to-right; by similarity)
- Gallus gallus (Chicken): AKR1A1, Aldo-keto reductase family 1 member A1 (Q5ZK84; physiological direction left-to-right; by similarity)
- Pongo abelii (Sumatran orangutan) (Pongo pygmaeus abelii): AKR1A1, Aldo-keto reductase family 1 member A1 (Q5R5D5; physiological direction left-to-right; by similarity)
- Rattus norvegicus (Rat): Akr1a1, Aldo-keto reductase family 1 member A1 (P51635; physiological direction left-to-right; by similarity)
- Sus scrofa (Pig): AKR1A1, Aldo-keto reductase family 1 member A1 (P50578; physiological direction left-to-right; by similarity)
- Xenopus laevis (African clawed frog): akr1a1, Aldo-keto reductase family 1 member A1 (Q6GMC7; physiological direction left-to-right; by similarity)
- Xenopus tropicalis (Western clawed frog) (Silurana tropicalis): akr1a1, Aldo-keto reductase family 1 member A1 (Q28FD1; physiological direction left-to-right; by similarity)

Literature: PMID:25512491, PMID:31649033
